Organism: Streptomyces arenae

Member: Pentalenene synthase, gene pntA, UniProt E3VWJ0, EC 4.2.3.7
  (2E,6E)-farnesyl diphosphate = pentalenene + diphosphate [RHEA:18081]
  Cofactors: Mg(2+)
Member: Pentalenolactone F synthase, gene pntD, UniProt E3VWI8, EC 1.14.11.36
  pentalenolactone D + 2 2-oxoglutarate + 2 O2 = pentalenolactone F + 2 succinate + 2 CO2 + H2O [RHEA:34579]
  Cofactors: Fe(2+)
  Regulation: Activated by ascorbate.
  Evidence for the pathway: experimental (PMID:21250661)
Member: Pentalenolactone D synthase, gene pntE, UniProt E3VWI7, EC 1.14.13.170
  1-deoxy-11-oxopentalenate + NADPH + O2 + H(+) = pentalenolactone D + NADP(+) + H2O [RHEA:34635] PMID:21250661
  Cofactors: FAD
  Evidence for the pathway: experimental (PMID:21250661)
Member: 1-deoxy-11-beta-hydroxypentalenate dehydrogenase, gene pntF, UniProt E3VWI6, EC 1.1.1.340
  1-deoxy-11beta-hydroxypentalenate + NAD(+) = 1-deoxy-11-oxopentalenate + NADH + H(+) [RHEA:34559]
Member: 1-deoxypentalenic acid 11-beta-hydroxylase, gene pntH, UniProt E3VWI4, EC 1.14.11.35
  1-deoxypentalenate + 2-oxoglutarate + O2 = 1-deoxy-11beta-hydroxypentalenate + succinate + CO2 [RHEA:34619]
  Cofactors: Fe cation, L-ascorbate
Member: Pentalenolactone synthase, gene pntM, UniProt E3VWI3, EC 1.14.19.8
  pentalenolactone F + 2 reduced [2Fe-2S]-[ferredoxin] + O2 + 2 H(+) = pentalenolactone + 2 oxidized [2Fe-2S]-[ferredoxin] + 2 H2O [RHEA:34575] PMID:21284395
  Cofactors: heme
  Evidence for the pathway: experimental (PMID:21284395)

Pathway: pentalenolactone biosynthesis (antibiotic biosynthesis) in Streptomyces arenae.
